Pathway: tetrahydrofolate interconversion
Organism: Staphylococcus aureus (strain USA300)

Class: One-carbon metabolism

Member: Formate--tetrahydrofolate ligase, gene fhs (SAUSA300_1678), UniProt Q2FG06, EC 6.3.4.3
  (6S)-5,6,7,8-tetrahydrofolate + formate + ATP = (6R)-10-formyltetrahydrofolate + ADP + phosphate [RHEA:20221]
  Evidence for the pathway: by sequence model
Member: Bifunctional protein FolD, gene folD (SAUSA300_0965), UniProt Q2FI15, EC 1.5.1.5, 3.5.4.9
  (6R)-5,10-methylene-5,6,7,8-tetrahydrofolate + NADP(+) = (6R)-5,10-methenyltetrahydrofolate + NADPH [RHEA:22812]
  (6R)-5,10-methenyltetrahydrofolate + H2O = (6R)-10-formyltetrahydrofolate + H(+) [RHEA:23700]
  Evidence for the pathway: by sequence model
Member: Serine hydroxymethyltransferase, gene glyA (SAUSA300_2067), UniProt Q2FF15, EC 2.1.2.1
  (6R)-5,10-methylene-5,6,7,8-tetrahydrofolate + glycine + H2O = (6S)-5,6,7,8-tetrahydrofolate + L-serine [RHEA:15481]
  Cofactors: pyridoxal 5'-phosphate
  Location: Cytoplasm
  Function: Catalyzes the reversible interconversion of serine and glycine with tetrahydrofolate (THF) serving as the one-carbon carrier. This reaction serves as the major source of one-carbon groups required for the biosynthesis of purines, thymidylate, methionine, and other important biomolecules. Also exhibits THF-independent aldolase activity toward beta-hydroxyamino acids, producing glycine and aldehydes, via a retro-aldol mechanism.
  Evidence for the pathway: by sequence model
